Mustard Gas
organism not stated, Comparative Toxicogenomics Database, MeSH D009151

Mustard Gas results in decreased expression of:
- ITGA6, ITGB4 (PMID 18300329)

Interactions in context:
- Mustard Gas inhibits the reaction [ITGA6 protein binds to ITGB4 protein] (PMID 18300329)

Effects on cell and tissue processes:
- Mustard Gas results in decreased cell redox homeostasis, in Lung (PMID 29569912)
- [Mustard Gas results in decreased cell redox homeostasis] which results in decreased abundance of Antioxidants, in Lung (PMID 29569912)
- Mustard Gas results in increased DNA alkylation (PMID 23933409, 25986970)
- Mustard Gas affects glutathione metabolic process, in Lung (PMID 29569912)
- [Mustard Gas affects glutathione metabolic process] which results in decreased abundance of Glutathione, in Lung (PMID 29569912)
- Mustard Gas results in increased positive regulation of cellular extravasation, in Lung, Leukocytes (PMID 29569912)
- Mustard Gas results in increased positive regulation of cytokine production, in Lung (PMID 29569912)
- Mustard Gas results in increased positive regulation of reactive oxygen species biosynthetic process, in Lung (PMID 29569912)
